Siroheme biosynthesis in Nitrosospira multiformis (strain ATCC 25196 / NCIMB 11849 / C 71)

Class: Porphyrin-containing compound metabolism

Sub-pathway: precorrin-2 from uroporphyrinogen III
Step 1 of 1: Siroheme synthase, gene cysG (Nmul_A2313), UniProt Q2Y6L7, EC 2.1.1.107, 1.3.1.76, 4.99.1.4
  uroporphyrinogen III + 2 S-adenosyl-L-methionine = precorrin-2 + 2 S-adenosyl-L-homocysteine + H(+) [RHEA:32459]
  precorrin-2 + NAD(+) = sirohydrochlorin + NADH + 2 H(+) [RHEA:15613]
  siroheme + 2 H(+) = sirohydrochlorin + Fe(2+) [RHEA:24360]
  Evidence for the pathway: by sequence model

Sub-pathway: sirohydrochlorin from precorrin-2
Step 1 of 1: Siroheme synthase, gene cysG (Nmul_A2313), UniProt Q2Y6L7, EC 2.1.1.107, 1.3.1.76, 4.99.1.4
  uroporphyrinogen III + 2 S-adenosyl-L-methionine = precorrin-2 + 2 S-adenosyl-L-homocysteine + H(+) [RHEA:32459]
  precorrin-2 + NAD(+) = sirohydrochlorin + NADH + 2 H(+) [RHEA:15613]
  siroheme + 2 H(+) = sirohydrochlorin + Fe(2+) [RHEA:24360]
  Function: Multifunctional enzyme that catalyzes the SAM-dependent methylations of uroporphyrinogen III at position C-2 and C-7 to form precorrin-2 via precorrin-1. Then it catalyzes the NAD-dependent ring dehydrogenation of precorrin-2 to yield sirohydrochlorin. Finally, it catalyzes the ferrochelation of sirohydrochlorin to yield siroheme.
  Evidence for the pathway: by sequence model

Sub-pathway: siroheme from sirohydrochlorin
Step 1 of 1: Siroheme synthase, gene cysG (Nmul_A2313), UniProt Q2Y6L7, EC 2.1.1.107, 1.3.1.76, 4.99.1.4
  uroporphyrinogen III + 2 S-adenosyl-L-methionine = precorrin-2 + 2 S-adenosyl-L-homocysteine + H(+) [RHEA:32459]
  precorrin-2 + NAD(+) = sirohydrochlorin + NADH + 2 H(+) [RHEA:15613]
  siroheme + 2 H(+) = sirohydrochlorin + Fe(2+) [RHEA:24360]
  Evidence for the pathway: by sequence model
